L-histidine biosynthesis in Salmonella dublin (strain CT_02021853)

Class: Amino-acid biosynthesis

Sub-pathway: L-histidine from 5-phospho-alpha-D-ribose 1-diphosphate
Step 1 of 9: ATP phosphoribosyltransferase, gene hisG (SeD_A2409), UniProt B5FM40, EC 2.4.2.17
  1-(5-phospho-beta-D-ribosyl)-ATP + diphosphate = 5-phospho-alpha-D-ribose 1-diphosphate + ATP [RHEA:18473]
  Cofactors: Mg(2+)
  Regulation: Feedback inhibited by histidine.
  Location: Cytoplasm
  Function: Catalyzes the condensation of ATP and 5-phosphoribose 1-diphosphate to form N'-(5'-phosphoribosyl)-ATP (PR-ATP). Has a crucial role in the pathway because the rate of histidine biosynthesis seems to be controlled primarily by regulation of HisG enzymatic activity.
  Evidence for the pathway: by sequence model
Step 4 of 9: 1-(5-phosphoribosyl)-5-[(5-phosphoribosylamino)methylideneamino] imidazole-4-carboxamide isomerase, gene hisA (SeD_A2414), UniProt B5FM45, EC 5.3.1.16
  1-(5-phospho-beta-D-ribosyl)-5-[(5-phospho-beta-D-ribosylamino)methylideneamino]imidazole-4-carboxamide = 5-[(5-phospho-1-deoxy-D-ribulos-1-ylimino)methylamino]-1-(5-phospho-beta-D-ribosyl)imidazole-4-carboxamide [RHEA:15469]
  Location: Cytoplasm
  Evidence for the pathway: by sequence model
Step 5 of 9: Imidazole glycerol phosphate synthase subunit HisF, gene hisF (SeD_A2415), UniProt B5FM46, EC 4.3.2.10
  5-[(5-phospho-1-deoxy-D-ribulos-1-ylimino)methylamino]-1-(5-phospho-beta-D-ribosyl)imidazole-4-carboxamide + L-glutamine = D-erythro-1-(imidazol-4-yl)glycerol 3-phosphate + 5-amino-1-(5-phospho-beta-D-ribosyl)imidazole-4-carboxamide + L-glutamate + H(+) [RHEA:24793]
  Location: Cytoplasm
  Function: IGPS catalyzes the conversion of PRFAR and glutamine to IGP, AICAR and glutamate. The HisF subunit catalyzes the cyclization activity that produces IGP and AICAR from PRFAR using the ammonia provided by the HisH subunit.
  Evidence for the pathway: by sequence model
Step 7 of 9: Histidinol-phosphate aminotransferase, gene hisC (SeD_A2411), UniProt B5FM42, EC 2.6.1.9
  L-histidinol phosphate + 2-oxoglutarate = 3-(imidazol-4-yl)-2-oxopropyl phosphate + L-glutamate [RHEA:23744]
  Cofactors: pyridoxal 5'-phosphate
  Evidence for the pathway: by sequence model
